The immune response induced by polygenic diseases related to the composition of the intestinal microbiota in patients with IBS and healthy subjects
Mucosal Microbiome Profiles Polygenic Irritable Bowel Syndrome in Mestizo Individuals. Rene Arredondo-Hernández, et al. Front Cell Infect Microbiol. 2020;10:72. PMC7098960, F2

Mechanisms of the immune response induced by polygenic diseases related to the composition of the intestinal microbiota in patients with IBS and healthy subjects. Bacteria such as Bacteroidetes, Clostridium, E. faecalis, and Firmicutes, promote the activation of different signaling pathways in the epithelial cells of the intestinal mucosa through various mechanisms, while commensal bacteria stimulate the induction of a Th1/Th2 response by the production of cytokines such as IL-1β, IL-6, IL-10, IL-12, and TNF-α in healthy controls (HC). Differentiation of antigen-specific Th17 cells can be promoted by the increase in cytokine levels such as IL-1β, IL-8, IL-10, IL-17, IL-18, IL-23, TNF-α and INF-γ in patients with IBS. the green arrows represents the signaling pathway that is activated for the production of IL-23; the yellow arrows are the signaling pathway for the production of IL-8 and IL-10 in patients with IBS; the black arrows represents the path of activation of NFκB in healthy subjects; the blue arrows represent the caspase activation pathway and the production of IL1β and IL18; The truncated red line represents the inhibition of transcription factors or other molecules.

Candidate Homo sapiens genes, from OCR of the figure and alias matching: TLR2, TYK2, TIRAP, NOD2, TLR7, STAT3, TRAF6, IL23R, MGAT5, IL10RA, IL12RB1
